# 1-Acyl-2-[(12R)-12-hydroxyoleoyl]-sn-glycero-3-phosphocholine
KEGG compound C21019

[Reactions]
* 1-Acyl-2-oleoyl-sn-glycero-3-phosphocholine + 2 Ferrocytochrome b5 + Oxygen + 2 H+ <=> 1-Acyl-2-[(12R)-12-hydroxyoleoyl]-sn-glycero-3-phosphocholine + 2 Ferricytochrome b5 + H2O (R11002, EC 1.14.18.4)
